PdxR2 regulon
Nocardioides sp. JS614, RegPrecise 3

Biological process: Pyridoxine biosynthesis
Effector: Pyridoxal-5-phosphate
Regulator family: GntR/MocR
Regulator locus tag: Noca_3468
Regulog: PdxR2 - Frankineae/Propionibacterineae/Pseudonocardiaceae
Regulator type: Transcription factor
Size: 1 genes in 1 operons
Method: comparative genomics reconstruction; positions are relative to the first gene's start codon

Regulated operons:
Operon pdxO
  Site: ATTGTCCTGT-(14)-ATTGGCCCGT-(4)-GCAGGCCACT at -67 (score 12.7)
  pdxO (Noca_3467): Pyridoxamine 5'-phosphate oxidase-related, FMN-binding
